One subsystem of iECOK1_1307, a genome-scale metabolic model of Escherichia coli IHE3034: 384 reactions.

Boundary reactions, extracellular space, leaves the system: (R)-Propane-1,2-diol; (S)-Propane-1,2-diol; 1,4-alpha-D-glucan; 1,5-Diaminopentane; Acetate; Acetoacetate; 2',3'-Cyclic AMP; Acetaldehyde; N-Acetyl-D-galactosamine; 2',3'-Cyclic CMP; 2',3'-Cyclic GMP; N-Acetyl-D-galactosamine 1-phosphate; N-Acetyl-D-glucosamine; L-alanine-L-glutamate; N-Acetyl-D-glucosamine 1-phosphate; N-Acetyl-D-mannosamine; 2',3'-Cyclic UMP; N-Acetylmuramate; 2,3-diaminopropionate; N-Acetylneuraminate; 4-Amino-4-deoxy-L-arabinose modified core oligosaccharide lipid A; Meso-2,6-Diaminoheptanedioate; O-Acetyl-L-serine; 2-Dehydro-3-deoxy-D-gluconate; Adenine; Adenosine; Adenosylcobalamin; Silver; Agmatine; 2-Oxoglutarate; Beta-Alanine; D-Alanine; L-Alanine; D-Alanyl-D-alanine; DUMP; Deoxyuridine; (enterobacterial common antigen)x4 core oligosaccharide lipid A; Phosphoethanolamine KDO(2)-lipid (A); Enterochelin; Ethanolamine; D-Allose; Allantoin; 3,4-Dihydroxyphenylacetaldehyde; AMP; N-Acetyl-D-glucosamine(anhydrous)N-Acetylmuramic acid; L-Arabinose; Ethanesulfonate; Ethanol; D-Fructose 6-phosphate; Formaldehyde; Arbutin; Aerobactin minus Fe3; 3 AMP; Aerobactin; 3 CMP; L-Arginine; Guanosine 3 phosphate; 3-hydroxycinnamic acid; 3-Hydroxypropanoate; 3-(3-hydroxy-phenyl)propionate; 3 UMP; Fe(III)dicitrate; Ferric 2,3-dihydroxybenzoylserine; 4-Aminobutanoate; Fe(III)hydroxamate; Fe(III)hydoxamate, unloaded; Ferrichrome; L-Ascorbate; L-Asparagine; Ferrichrome minus Fe(III); 4-Hydroxyphenylacetaldehyde; Fe-enterobactin; Generic ferrioxamine-Fe-III; Arsenite; L-Aspartate; Ferroxamine minus Fe(3); 5-Dehydro-D-gluconate; Formate; Biotin; Butyrate (n-C4:0); D-Fructose; Butanesulfonate; 5-Methylthio-D-ribose; Fructoselysine; Cobinamide; D-Fructuronate; L-alanine-D-glutamate; L-Fucose; Fumarate; Fusidic acid; D-Glucose 1-phosphate; Cadmium; Cys Gly; Choline; Sn-Glycero-3-phosphocholine; L-alanine-D-glutamate-meso-2,6-diaminoheptanedioate; Sn-Glycero-3-phosphoethanolamine; Glycerophosphoglycerol; Sn-Glycero-3-phospho-1-inositol; Glycerophosphoserine; N,N'-diacetylchitobiose; Citrate; Chloramphenicol; CMP; D-Glucose 6-phosphate; D-Galactose; Beta D-Galactose; L-alanine-D-glutamate-meso-2,6-diaminoheptanedioate-D-alanine; Core oligosaccharide lipid A; Core oligosaccharide lipid A diphosphate; Alpha-D-Galactose 1-phosphate; D-Galactarate; D-Galactonate; L-Galactonate; Coprogen; Coprogen unloaded (no Fe(III)); Galactitol; Hypoxanthine; D-Galacturonate; D-Glucosamine; D-Glucosamine 6-phosphate; Gamma-butyrobetaine; GDP; L-Carnitine; D-Carnitine; Cytosine; Cu+; Hydrogen cyanide; Cyanate; D-Cysteine; L-Cysteine; Cytidine; Deoxyadenosine; DAMP; Decanoate (n-C10:0); D-Gluconate; D-Glucarate; D-Glucuronate; D-Glucuronate 1-phosphate; L-Glutamine; L-Glutamate; Glycine; DCMP; Deoxycytidine; Dodecanoate (n-C12:0); D-Glyceraldehyde; DGMP; Glycine betaine; L-Idonate; Glycerol.

Boundary reactions, extracellular space, leaves the system: (R)-Glycerate; Glycerol 2-phosphate; Glycerol 3-phosphate; Glycolate; Deoxyguanosine; Dihydroxyacetone; DIMP C10H12N4O7P; Deoxyinosine; Dimethyl sulfide; Dimethyl sulfoxide; GMP; Guanosine; Oxidized glutathione; Dopamine; Doxorubicin; Reduced glutathione; L-Isoleucine; GTP; Guanine; Hydrogen; Hydrogen peroxide; DTMP; Alpha-D-Ribose 5-phosphate; Rifampin; D-Ribose; L-Rhamnose; D-Sorbitol; Hydrogen sulfide; Hepta-acylated core oligosaccharide lipid A (E. coli); Hepta-acylated KDO(2)-lipid (A); IMP; Hexadecanoate (n-C16:0); Hexadecenoate (n-C16:1); D-Serine; L-Serine; Shikimate; Mercury charged 2; Indole; L-Histidine; L-Homoserine; Hexanoate (n-C6:0); Sulfur dioxide; Sulfite; Myo-Inositol; Spermidine; Succinate; Inosine; Sucrose; Isethionic acid; Sulfoacetate; D-tartrate; L-tartrate; Taurine; Thiocyanate; Thiamin; L-Threonine; L-Threonine O-3-phosphate; Thymine; Thymidine; Trimethylamine; Trimethylamine N-oxide; Trehalose; KDO(2)-lipid IV(A); L-Tryptophan; Thiosulfate; D-Lactate; Tetradecanoate (n-C14:0); Tetradecenoate (n-C14:1); Tetracycline; Tyramine; L-Lactate; L-Tyrosine; Lactose; Phosphotyrosine; UDP-N-acetyl-D-glucosamine; UDP-N-acetyl-D-galactosamine; L-Leucine; UDPglucose; UDPgalactose; UDP-D-glucuronate; UMP; Uracil; Urea; KDO(2)-lipid (A); Uridine; L-Valine; Xanthine; Cold adapted KDO(2)-lipid (A); Xanthosine 5'-phosphate; Xanthosine; D-Xylose; L-Xylulose; Lipoate; L-Lysine; L-Lyxose; D-Malate; L-Malate; Maltose; Maltohexaose; Maltopentaose; Maltotriose; Maltotetraose; D-Mannose; D-Mannose 6-phosphate; 2(alpha-D-Mannosyl)-D-glycerate; Melibiose; Methanol; D-Methionine; L-Methionine; L-methionine-R-sulfoxide; L-Methionine Sulfoxide; Minocycline; Myo-Inositol hexakisphosphate; S-Methyl-L-methionine; D-Mannitol; Methanesulfonate; Nitrous oxide; Nicotinate; NMN; Nitric oxide; Nitrite; Nitrate; Novobiocin; (O16 antigen)x4 core oligosaccharide lipid A; Superoxide anion; Octadecanoate (n-C18:0); Octadecenoate (n-C18:1); Octanoate (n-C8:0); Ornithine; Orotate; Phenylacetaldehyde; Phenethylamine; L-Phenylalanine; Protoheme; (R)-Pantothenate; Propionate (n-C3:0); Propanal; Phenylpropanoate; Phosphonate; L-Proline; L-Prolinylglycine; Psicoselysine; O-Phospho-L-serine; Putrescine; Pyridoxamine; Pyridoxal; Pyridoxine; Pyruvate; Quinate; 4-Hydroxyphenylacetate.

Boundary reactions, extracellular space, leaves the system: 4-Aminobenzoate; Cis-Aconitate; Formamide; Membrane LPS mixture; Ferrioxamine-B; Salmochelin-SX; 2-Aminoethylphosphonate; Tricarballylate; Trithionate; Isocitrate; 4-Hydroxy-L-threonine; Ferrioxamine-E-fe; O-antigen-x20-core-oligosaccharide-lipid-A; Ferrioxamine-E; Phosphoenolpyruvate; 2-3-dihydroxybenzoylserine trimer; Tetrathionate; Residual-atoms-of-reaction-DMBZIDSYN; Salmochelin-S4; D-Tagatose; Salmochelin-S2; Oxaloacetate; Salmochelin-S2-Fe-III; N Ribosylnicotinamide; Aminoimidazole-riboside; 1-deoxy-D-xylulose; L Cystine; 3-Phospho-D-glycerate; 2-3-dihydroxybenzoylserine trimer-Fe-III; Deoxyribose; Undecaprenyl diphosphate galactose-rhamnose-mannose-abequose; Ferrioxamine-B-fe; Salmochelin-S4-Fe-III; D-Glycerate 2-phosphate; Ferrioxamine-G-fe; Undecaprenyl diphosphate galactose-rhamnose-mannose-abequose-acetyl; L-gulonate; Ferrioxamine-G; Diacetyl C4H6O2; R R 2 3 Butanediol C4H10O2; 1,3-Propanediol; Ribitol; Cellobiose; Benzoate; D-Arabitol; D Arabinose; Iron; KO-KDO-LIPID A; 3 Hydroxyphenylacetic acid; O6 antigen x4 core oligosaccharide lipid A; 3 Nitrotyramine; 6 Aminopenicillanic acid; 4 Hydroxyphenylacetic acid; Penicillin G; Phenylacetic acid; Salicin; D Galactosamine; Raffinose.

Boundary reactions, extracellular space, both ways: Fe2+; Iron (Fe3+); Calcium; Cob(I)alamin; Chloride; CO2; Co2+; D-Glucose; Copper; H+; H2O; Selenate; Selenite; Sulfate; Potassium; Tungstate; Zinc; Magnesium; Manganese; Molybdate; Sodium; Ammonium; Nickel; O2; Phosphate.

Boundary reactions, extracellular space, closed by default: Chitobiose.

Subsystem: Extracellular exchange